Curated chemical-gene interactions, Comparative Toxicogenomics Database
Organism: Mus musculus

Effects on cell and tissue processes:
- the compound results in increased mature conventional dendritic cell differentiation, in Bone Marrow, Dendritic Cells (PMID 30628173)

Compound: Thiostrepton (MeSH D013883)
